One subsystem of Curated model of A. baumannii AYE (BioModels MODEL2406250007), a genome-scale metabolic model of Acinetobacter baumannii AYE: 11 reactions and 9 genes.

1. UDP-N-acetylmuramoyl-L-alanine synthetase, EC 6.3.2.8
   L-Alanine + ATP + UDP-N-acetylmuramate -> ADP + H+ + Phosphate + UDP-N-acetylmuramoyl-L-alanine  (cytosol)
   Genes: ABAYE_RS01280

2. UDP-N-acetylmuramoyl-L-alanyl-D-glutamate synthetase, EC 6.3.2.9
   ATP + D-Glutamate + UDP-N-acetylmuramoyl-L-alanine -> ADP + H+ + Phosphate + UDP-N-acetylmuramoyl-L-alanyl-D-glutamate  (cytosol)
   Genes: ABAYE_RS17535

3. UDP-N-acetylmuramoyl-L-alanyl-D-glutamyl-meso-2,6-diaminopimelate synthetase, EC 6.3.2.13
   Meso-2,6-Diaminoheptanedioate + ATP + UDP-N-acetylmuramoyl-L-alanyl-D-glutamate -> ADP + H+ + Phosphate + UDP-N-acetylmuramoyl-L-alanyl-D-gamma-glutamyl-meso-2,6-diaminopimelate  (cytosol)
   Genes: ABAYE_RS01955

4. UDP-N-acetylmuramoyl-L-alanyl-D-glutamyl-meso-2,6-diaminopimeloyl-D-alanyl-D-alanine synthetase, EC 6.3.2.10
   D-Alanyl-D-alanine + ATP + UDP-N-acetylmuramoyl-L-alanyl-D-gamma-glutamyl-meso-2,6-diaminopimelate -> ADP + H+ + Phosphate + UDP-N-acetylmuramoyl-L-alanyl-D-glutamyl-meso-2,6-diaminopimeloyl-D-alanyl-D-alanine  (cytosol)
   Genes: ABAYE_RS01960

5. Phospho-N-acetylmuramoyl-pentapeptide-transferase (meso-2,6-diaminopimelate), EC 2.7.8.13
   Undecaprenyl phosphate + UDP-N-acetylmuramoyl-L-alanyl-D-glutamyl-meso-2,6-diaminopimeloyl-D-alanyl-D-alanine -> Undecaprenyl-diphospho-N-acetylmuramoyl-L-alanyl-D-glutamyl-meso-2,6-diaminopimeloyl-D-alanyl-D-alanine + UMP  (cytosol)
   Genes: ABAYE_RS01965

6. UDP-N-acetylglucosamine-N-acetylmuramyl-(pentapeptide)pyrophosphoryl-undecaprenol N-acetylglucosamine transferase, EC 2.4.1.227
   UDP-N-acetyl-D-glucosamine + Undecaprenyl-diphospho-N-acetylmuramoyl-L-alanyl-D-glutamyl-meso-2,6-diaminopimeloyl-D-alanyl-D-alanine -> H+ + Undecaprenyl-diphospho-N-acetylmuramoyl-(N-acetylglucosamine)-L-ala-D-glu-meso-2,6-diaminopimeloyl-D-ala-D-ala + UDP  (cytosol)
   Genes: ABAYE_RS01275

7. GLNSP3, EC 6.3.1.2
   ATP + Ammonium + Undecaprenyl-diphospho-N-acetylmuramoyl-(N-acetylglucosamine)-L-ala-D-glu-meso-2,6-diaminopimeloyl-D-ala-D-ala -> ADP + H+ + Phosphate + Undecaprenyl-diphospho-N-acetylmuramoyl-(N-acetylglucosamine)-L-alanyl-D-glutaminyl-meso-2,6-diaminopimeloyl-D-alanyl-D-alanine  (cytosol)
   Genes: ABAYE_RS06065 or ABAYE_RS07520

8. PPEPTIDO
   Undecaprenyl-diphospho-N-acetylmuramoyl-(N-acetylglucosamine)-L-alanyl-D-glutaminyl-meso-2,6-diaminopimeloyl-D-alanyl-D-alanine -> Ppeptido + Undecaprenyl diphosphate  (cytosol)

9. PEPTIDO
   D-Alanine [cytosol] + Ppeptido [cytosol] -> 0.8 D-Alanine [extracellular space] + 0.9208 Peptido [cytosol]

10. Undecaprenyl-diphosphatase
   H2O + Undecaprenyl diphosphate -> H+ + Phosphate + Undecaprenyl phosphate  (cytosol)
   Genes: ABAYE_RS04130

11. LADMA6
   5 Glycine + Undecaprenyl-diphospho-N-acetylmuramoyl-L-alanyl-D-glutamyl-meso-2,6-diaminopimeloyl-D-alanyl-D-alanine -> Undecaprenyl-diphospho-N-acetylmuramoyl-(N-acetylglucosamine)-L-alanyl-D-glutaminyl-meso-2,6-diaminopimeloyl-D-alanyl-D-alanine  (cytosol)

Subsystem: Peptidoglycan biosynthesis